Pathway figure: Mechanisms underlying SALL4 regulation and function in esophageal cancer
Paper: SALL4 in gastrointestinal tract cancers: upstream and downstream regulatory mechanisms. Tairan Wang, et al. Mol Med. 2024;30(NA). PMC11000312, F1
Automatic matches of the figure's words to Homo sapiens gene names (unchecked): ILF2, MEIS1, SALL4, SOX2, NOTCH1, NOTCH3, NOTCH2, DLL1, MAML1, NRBP1, WNT3A, CTNNB1

Caption: Mechanisms underlying SALL4 regulation and function in esophageal cancer. THG-1 acts as an upstream regulator and inhibits NRBP1-induced ubiquitination of SALL4. MEIS1 downregulation significantly reduces the mRNA expression of SALL4. ILF2 facilitates the nuclear mRNA export of SALL4. SALL4 modulates the Notch and Wnt/β-catenin signaling pathways, promoting the progression, invasion and metastasis in esophageal cancer
